CIN4 (SGD:S000004746)
GO-CAM causal activity model. Organism: Saccharomyces cerevisiae S288C.

Annotated activities:
- CIN4 acts in tubulin complex assembly [PMID 9215891]
- CIN4 has no recorded molecular function [GO_REF:0000015]
- CIN4 acts in protein folding [PMID 2407611]
Other statements:
- CIN4 (located in cytoplasm) [PMID 14562095]